UriR - Listeriaceae
Listeriaceae, RegPrecise 3

Biological process: Nucleoside utilization
Effector: Pyrimidine nucleoside
Regulator family: LacI
Regulator type: Transcription factor
Genomes: Listeria monocytogenes EGD-e (1 genes); Listeria innocua Clip11262 (1 genes); Listeria welshimeri serovar 6b str. SLCC5334 (1 genes); Listeria seeligeri serovar 1/2b str. SLCC3954 (1 genes)
Most common sites: TTAGTAAAACGGTTTACTTA, TTAGTAAAACGGTTTACTTG

Regulated gene orthologs, most conserved first:
- pdp (Pyrimidine-nucleoside phosphorylase (EC 2.4.2.2)): 4 of 4 genomes (lmo1993, lin2101, lwe2013, lse_1975)
